COL5A2: pathway-derived functional interactions
Reactome functional interaction network. Organism: Homo sapiens.

- COL5A2 acts on [catalysis, same complex] FYN.
- COL5A2 is acted on by [activation, catalysis] PCOLCE.
- COL5A2 is acted on by [activation] PCOLCE2.
- COL5A2 is acted on by [catalysis, same complex, shared input] PTK2, PTK2B.
- COL5A2 is acted on by [catalysis] ADAMTS14, ADAMTS2, ADAMTS3, BMP1, CRTAP, P3H1, PPIB, TLL1.
- COL5A2 is functionally linked, without direction, to [same complex, shared input] ACTB, ACTBL2, ACTG1, ACTN1, ACTN2, ACTN4, CAV1, COL5A1, COL5A3, DMBT1, FLNA, FLNB, ITGA1, ITGA10, ITGA11, ITGA2, ITGA2B, ITGA3, ITGA4, ITGA5, ITGA6, ITGA7, ITGA8, ITGA9, ITGAD, ITGAE, ITGAL, ITGAM, ITGAV, ITGAX, ITGB1, ITGB2, ITGB4, ITGB5, ITGB6, ITGB7, ITGB8, ITGBL1, SERPINH1, VCL.
- COL5A2 is functionally linked, without direction, to [same complex] FN1, LAMA1, LAMA2, LAMA3, LAMA4, LAMA5, LAMB1, LAMB2, LAMB3, LAMB4, LAMC1, LAMC2, LAMC3, NTN4.
- COL5A2 is functionally linked, without direction, to [shared input] LIMS1, PARVA, PARVB.